CCDC88C (Homo sapiens): relations recorded in PhosphoSitePlus

CCDC88C has its phosphorylation controlled by EGFR [PMID 29487190]; INSR [PMID 29487190]; PDGFRA [PMID 29487190]; SRC [PMID 29487190].